catechol oxidase (EC 1.10.3.1): catalytic mechanism

Catechol oxidase is a type 3 copper protein that exclusively catalyses the oxidation of catechols (e.g. o-diphenols) to the corresponding o-quinones. The enzyme can also act on a variety of substituted catechols. Although a member of the same superfamily as tyrosinase, it is a different enzyme.
Reference protein: Polyphenol oxidase I, chloroplastic, co-1 (Q9ZP19) of Ipomoea batatas (Sweet potato) (Convolvulus batatas)
Reaction: dioxygen (CHEBI:15379) + 2 catechol (CHEBI:18135) => 2 water (CHEBI:15377) + 2 1,2-benzoquinone (CHEBI:17253)

Catalytic residues:
- His274 (His274 in PDB 1bt3 chain A, CATH 1.10.1280.10): metal ligand
- His244 (His244 in PDB 1bt3 chain A, CATH 1.10.1280.10): metal ligand
- His118 (His118 in PDB 1bt3 chain A, CATH 1.10.1280.10): metal ligand
- His240 (His240 in PDB 1bt3 chain A, CATH 1.10.1280.10): metal ligand
- Phe261 (Phe261 in PDB 1bt3 chain A, CATH 1.10.1280.10): polar/non-polar interaction, steric role
- His88 (His88 in PDB 1bt3 chain A, CATH 1.10.1280.10): metal ligand
- His109 (His109 in PDB 1bt3 chain A, CATH 1.10.1280.10): metal ligand

Mechanism proposal 1 (rating 3 of 3): There is little or no direct involvement of amino acid residues in the proposed mechanism. A hydroxide ion (activated water) bridges the two copper centres. This activates the diphenol, resulting in an electron transfer from one of the copper centres to the dioxygen molecule. The dioxygen radical abstracts a hydrogen from the other hydroxyl group on the Cu-bound intermediate. The phenolic racidal then donates a second electron to the copper centre. The anionic oxygen of the peroxide group deprotonates the second molecule of benzene-1,2-diol, which causes a hydride to be eliminated from the second phenol group, and cleaved of the peroxo bond. The second Cu(I) centre donates a single electron to the second phenol group. The anionic oxygen of the peroxide group deprotonates the second molecule of benzene-1,2-diol, which causes a hydride to be eliminated from the second phenol group, and cleaved of the peroxo bond. The second Cu(I) centre donates a single electron to the second phenol group.
Step 1. The bridging hydroxide deprotonates the benzene-1,2-diol, which initiates a nucleophilic attack on the Cu(I) centre, initiating a single electron transfer to dioxygen. The dioxygen radical then replaces the water as the bridging ligand between the two copper centres.
Step 2. The dioxygen radical abstracts a hydrogen from the other hydroxyl group on the Cu-bound intermediate.
Step 3. The oxyanion collapses, initiating double bond rearrangement that forms 1,2-benzoquinone and causes a single electron to be transferred to the Cu(II) centre.
Step 4. The anionic oxygen of the peroxide group deprotonates the second molecule of benzene-1,2-diol, which causes a hydride to be eliminated from the second phenol group, and cleaved of the peroxo bond. The second Cu(I) centre donates a single electron to the second phenol group.
Step 5. The phenolate undergoes double bond rearrangement that causes a single electron to be donated back to the Cu(II) centre, and formation of 1,2-benzoquinone.
Chemical components: intermediate collapse, elimination (not covered by the Ingold mechanisms), radical termination, intermediate terminated, electron transfer, radical formation, cofactor used, hydrogen transfer, intermediate formation, decoordination from a metal ion, proton transfer, bimolecular homolytic addition, native state of cofactor regenerated, overall product formed, bimolecular nucleophilic substitution, radical propagation, hydride transfer, coordination to a metal ion, redox reaction, overall reactant used, native state of enzyme regenerated
References: The catalytic cycle of catechol oxidase (PMID:15185133); Interaction between the Type-3 Copper Protein Tyrosinase and the Substrate Analoguep-Nitrophenol Studied by NMR (PMID:15643881); Crystal structure of a plant catechol oxidase containing a dicopper center (PMID:9846879); doi:10.1021/bi011535n; Theoretical study of the catalytic mechanism of catechol oxidase. (PMID:17891425)
